Caption: Proposed mechanisms of anticancer activity of nelfinavir. Nelfinavir is known to have a strong anticancer activity through multiple pathways including induction of ER stress, apoptosis and autophagy, and inhibition of AKT pathway and hypoxia-inducible factor 1α (HIF-1α)-dependent angiogenesis. Nelfinavir was shown to inhibit the chymotrypsin- and trypsin-like activities of 20S human proteasome. However, whether anti-proteasome effect is the primary mechanism of nelfinavir for anticancer activity remains elusive since nelfinavir causes proteasome-dependent degradation of several proteins. HSP90 is another proposed molecular target of nelfinavir, of which the inhibition leads to a decrease in the levels of its client proteins including HER2, AKT and CDKs through proteasome-dependent degradation.
Paper: Recent Advances in Drug Repositioning for the Discovery of New Anticancer Drugs. Joong Sup Shim, et al. Int J Biol Sci. 2014;10(7):654-663. PMC4081601, F2
Pathway figure: Proposed mechanisms of anticancer activity of nelfinavir
